ICAM3: pathway-derived functional interactions
Reactome functional interaction network. Organism: Homo sapiens.

ICAM3 is acted on by [expression control] MEF2A, SRF.
ICAM3 is functionally linked, without direction, to [same complex, shared input] CD209, ITGAL, ITGB2.
ICAM3 is functionally linked, without direction, to [shared input] ITGAD.